acyl-glycerophosphoglycerol (cpd15648) in ModelSEED biochemistry

formula C7H13O9PR, charge -1, mass 273.0

BiGG agpg_EC

Formed in:
- H2O + Phospatidylglycerol (Ecoli) <=> H+ + 0.36 Palmitate + 0.02 Myristic acid + 0.07 hexadecenoate + 0.5 octadecenoate + 0.05 tetradecenoate + acyl-glycerophosphoglycerol (rxn10080)
- H2O + Phosphatidylglycerol <=> 0.065 Palmitate + 0.01 ocdca + 0.06 fa1 + 0.065 fa11 + 0.165 fa3 + 0.075 fa6 + 0.19 hexadecenoate + 0.125 octadecenoate + acyl-glycerophosphoglycerol + 0.035 Iso-C13:0 + 0.015 heptadecanoate (n-C17:0) + 0.125 heptadecenoate (n-C17:1) + 0.06 pentadecenoate (n-C15:1) + 0.01 pentadecanoate (n-C15:0) (rxn13739)
Consumed in:
- H2O + acyl-glycerophosphoglycerol <=> H+ + 0.36 Palmitate + Glycerophosphoglycerol + 0.02 Myristic acid + 0.07 hexadecenoate + 0.5 octadecenoate + 0.05 tetradecenoate (rxn10082)
- acyl-glycerophosphoglycerol + Phospatidylglycerol (Ecoli) <=> Glycerophosphoglycerol + acyl phosphatidylglycerol (rxn10087)